Organism: Staphylococcus aureus (strain Mu50 / ATCC 700699)

Sub-pathway: D-alanine from L-alanine
Step 1 of 1: Alanine racemase 1, gene alr1 (SAV2070), UniProt P63479, EC 5.1.1.1
  L-alanine = D-alanine [RHEA:20249] PMID:22194336
  Cofactors: pyridoxal 5'-phosphate
  Function: Catalyzes the interconversion of L-alanine and D-alanine.
  Evidence for the pathway: by sequence model
Step 1 of 1: Alanine racemase 2, gene alr2 (SAV1399), UniProt P63482, EC 5.1.1.1
  L-alanine = D-alanine [RHEA:20249]
  Cofactors: pyridoxal 5'-phosphate
  Function: Catalyzes the interconversion of L-alanine and D-alanine. May also act on other amino acids.
  Evidence for the pathway: by sequence model

Pathway: D-alanine biosynthesis (amino-acid biosynthesis) in Staphylococcus aureus (strain Mu50 / ATCC 700699).
